lanosterol synthase
KEGG ortholog K01852
Symbol: LSS, ERG7
EC: 5.4.99.7

Reactions catalysed
  (S)-2,3-Epoxysqualene <=> Lanosterol (R03199)

Pathways
  Steroid biosynthesis (map00100)
  Metabolic pathways (map01100)
  Biosynthesis of secondary metabolites (map01110)

Modules
  Cholesterol biosynthesis, FPP => cholesterol (M00101)
  Ergocalciferol biosynthesis, FPP => ergosterol/ergocalciferol (M00102)

Diseases
  Hypotrichosis (H00786)
  Cataract (H01202)
  Alopecia-mental retardation syndrome (H02303)

Functional classification
  Enzymes > 5. Isomerases > 5.4  Intramolecular transferases > 5.4.99  Transferring other groups > 5.4.99.7  lanosterol synthase

Genes in model organisms
  Homo sapiens (human): LSS
  Mus musculus (house mouse): Lss
  Saccharomyces cerevisiae (budding yeast): ERG7
  Arabidopsis thaliana (thale cress): LAS1
  Rattus norvegicus (rat): Lss
  Danio rerio (zebrafish): lss
  Schizosaccharomyces pombe (fission yeast): erg7

Cross-references
  COG: COG1657
  GO: 0000250

References
  Dean PD et al. A soluble 2,3-oxidosqualene sterol cyclase. J Biol Chem 242:3014-5 (1967) PMID:6027261
  Baker CH et al. Molecular cloning of the human gene encoding lanosterol synthase from a liver cDNA library. Biochem Biophys Res Commun 213:154-60 (1995) PMID:7639730
  Corey EJ et al. Molecular cloning, characterization, and overexpression of ERG7, the Saccharomyces cerevisiae gene encoding lanosterol synthase. Proc Natl Acad Sci U S A 91:2211-5 (1994) PMID:8134375
  Suzuki M et al. Lanosterol synthase in dicotyledonous plants. Plant Cell Physiol 47:565-71 (2006) doi:10.1093/pcp/pcj031
